Melampodinin
KEGG compound C09501

Properties:
Formula: C25H30O12
Exact mass: 522.1737
Mol weight: 522.50

Classification:
Phytochemical compounds > Terpenoids > Sesquiterpenoids (C15) > Germacrenes

Cross-references:
CAS: 60295-53-6
PubChem: 11692
ChEBI: 6726
KNApSAcK: C00003323
J-GLOBAL: J18.337G
